A drug

## Properties
* Formula: C3104H4788N856O950S44
* Exact mass: 70662.0376
* Mol weight: 70707.35
* Type: Peptide
* Sequence: AMRSCPEEQY WDPLLGTCMS CKTICNHQSQ RTCAAFCRSL SCRKEQGKFY DHLLRDCISC ASICGQHPKQ CAYFCENKLR SEPKSSDKTH TCPPCPAPEA EGAPSVFLFP PKPKDTLMIS RTPEVTCVVV DVSHEDPEVK FNWYVDGVEV HNAKTKPREE QYNSTYRVVS VLTVLHQDWL NGKEYKCKVS NKALPSSIEK TISKAKGQPR EPQVYTLPPS RDELTKNQVS LTCLVKGFYP SDIAVEWESN GQPENNYKTT PPVLDSDGSF FLYSKLTVDK SRWQQGNVFS CSVMHEALHN HYTQKSLSLS PGK (Disulfide bridge: 5-18, 21-33, 25-37, 42-57, 60-71, 64-75, 127-187, 233-291, 92-92', 95-95')

## Efficacy
* Immunosuppressant

## Targets
* TNFSF13 (APRIL, CD256)
* TNFSF13B (BAFF, CD257)

## Pathways of the targets
* Cytokine-cytokine receptor interaction (hsa04060)
* Rheumatoid arthritis (hsa05323)

Name of this drug: Atacicept (USAN/INN)
KEGG drug D09704

## Classification
* Target-based classification of drugs > Signaling molecules and receptors > Cytokines > Tumor necrosis factors > TNFSF13 (APRIL, CD256)
* Target-based classification of drugs > Signaling molecules and receptors > Cytokines > Tumor necrosis factors > TNFSF13B (BAFF, CD257)

## Comment
* fusion protein (TACI - Ig)
* Treatment of autoimmune disease

## Cross-references
* CAS: 845264-92-8
* PubChem: 124490444
